An enzyme

The enzyme described above: Deleted entry
EC 3.4.24.10
Class: Hydrolases > Acting on peptide bonds (peptidases) > Metalloendopeptidases

## Comment
  Deleted entry: Trichophyton mentagrophytes keratinase

## History
  EC 3.4.24.10 created 1972 as EC 3.4.99.12, transferred 1978 to EC 3.4.24.10, deleted 1992
